Text mining of the figure suggests these Homo sapiens genes: TJP1, CSNK2B, CSNK2A2, CSNK2A1

Caption: Molecular mechanisms of leak and pore pathway regulation. (A) Tight junction complex remodeling at steady-state and in response to tumor necrosis factor (TNF). Dashed black lines indicate energy-independent diffusion of claudins (green, blue) and occludin (red) within the membrane; the mobile fractions of occludin and claudin are both increased by TNF. Solid black lines indicate energy-dependent zonula occludens-1 (ZO-1) (orange) exchange between tight junction and cytosolic pools. Occludin endocytosis (white arrow) is driven by TNF-induced myosin light chain kinase (MLCK) activation and requires both caveolin-1 and ZO-1. (B) Phosphorylation regulates interactions between tight junction proteins and can be exploited to modify claudin-2 channel activity. Diagram shows interactions and dynamic behavior of proteins involved in tight junction regulation by casein kinase 2 (CK2). Upper panel. CK2-mediated phosphorylation of occludin S408 facilitates dimerization and diffusion within the membrane, thereby limiting occludin binding to ZO-1 and claudin-2 and allowing flux across claudin-2 pores. Lower panel. CK2 inhibition and occludin dephosphorylation promotes formation of occludin:ZO-1:claudin-2 complexes that reduce claudin-2 anchoring and pore function at the tight junction. (Part B, from ; reprinted, with permission from The Rockefeller University Press © 2011.)
Paper: Cell Biology of Tight Junction Barrier Regulation and Mucosal Disease. Aaron Buckley, et al. Cold Spring Harb Perspect Biol. 2018 Jan 2;10(1):a029314. PMC5749156, F4
Pathway figure: Molecular mechanisms of leak and pore pathway regulation
